Pathway figure: Euterpe oleracea Extract (Açaí) Is a Promising Novel Pharmacological Therapeutic Treatment for Experimental Endometriosis
Paper: Euterpe oleracea Extract (Açaí) Is a Promising Novel Pharmacological Therapeutic Treatment for Experimental Endometriosis. Daniel Escorsim Machado, et al. PLoS One. 2016;11(11):e0166059. PMC5113045, F6

Caption: In the endometriotic microenvironment, the macrophages are essential to promote the angiogenesis process and inflammation because it leads to increase the VEGF, iNOS and COX-2 genes expression. Açaí acts in this pathway and decreases the number of activated macrophages resulting in the reduction of the target genes expression, suppressing the maintenance and growth of endometriotic lesion.
